a neolactoside IV(3)-alpha-NeuAc-nLc4Cer + GDP-beta-L-fucose = a neolactoside IV(3)-alpha-NeuNAc,III(3)-alpha-Fuc-nLc4Cer + GDP + H(+)
Rhea reaction RHEA:48392

Left side:
- a neolactoside IV(3)-alpha-NeuAc-nLc4Cer [α-Neu5Ac-(2→3)-β-D-Gal-(1→4)-β-D-GlcNAc-(1→3)-β-D-Gal-(1→4)-β-D-Glc-(1↔1')-Cer(1−)]: CHEBI:90390; formula C41H66N3O31R2, charge -1; SMILES *C(=O)N[C@@H](CO[C@@H]1O[C@H](CO)[C@@H](O[C@@H]2O[C@H](CO)[C@H](O)[C@H](O[C@@H]3O[C@H](CO)[C@@H](O[C@@H]4O[C@H](CO)[C@H](O)[C@H](O[C@]5(C(=O)[O-])C[C@H](O)[C@@H](NC(C)=O)[C@H]([C@H](O)[C@H](O)CO)O5)[C@H]4O)[C@H](O)[C@H]3NC(C)=O)[C@H]2O)[C@H](O)[C@H]1O)[C@@H](*)O
- GDP-beta-L-fucose [GDP-β-L-fucose(2−)]: CHEBI:57273; formula C16H23N5O15P2, charge -2; SMILES C[C@@H]1O[C@H](OP(=O)([O-])OP(=O)([O-])OC[C@H]2O[C@@H](n3cnc4c(=O)[nH]c(N)nc43)[C@H](O)[C@@H]2O)[C@@H](O)[C@H](O)[C@@H]1O
Right side:
- a neolactoside IV(3)-alpha-NeuNAc,III(3)-alpha-Fuc-nLc4Cer [α-Neu5Ac-(2→3)-β-D-Gal-(1→4)-[α-L-Fuc-(1→3)]-β-D-GlcNAc-(1→3)-β-D-Gal-(1→4)-β-D-Glc-(1↔1')-Cer(1−)]: CHEBI:90392; formula C47H76N3O35R2, charge -1; SMILES *C(=O)N[C@@H](CO[C@@H]1O[C@H](CO)[C@@H](O[C@@H]2O[C@H](CO)[C@H](O)[C@H](O[C@@H]3O[C@H](CO)[C@@H](O[C@@H]4O[C@H](CO)[C@H](O)[C@H](O[C@]5(C(=O)[O-])C[C@H](O)[C@@H](NC(C)=O)[C@H]([C@H](O)[C@H](O)CO)O5)[C@H]4O)[C@H](O[C@@H]4O[C@@H](C)[C@@H](O)[C@@H](O)[C@@H]4O)[C@H]3NC(C)=O)[C@H]2O)[C@H](O)[C@H]1O)[C@@H](*)O
- GDP [GDP(3−)]: CHEBI:58189; formula C10H12N5O11P2, charge -3; SMILES Nc1nc2c(ncn2[C@@H]2O[C@H](COP(=O)([O-])OP(=O)([O-])[O-])[C@@H](O)[C@H]2O)c(=O)[nH]1
- H(+) [hydron]: CHEBI:15378; formula H, charge 1; SMILES [H+]
Reaction SMILES (left to right): *C(=O)N[C@@H](CO[C@@H]1O[C@H](CO)[C@@H](O[C@@H]2O[C@H](CO)[C@H](O)[C@H](O[C@@H]3O[C@H](CO)[C@@H](O[C@@H]4O[C@H](CO)[C@H](O)[C@H](O[C@]5(C(=O)[O-])C[C@H](O)[C@@H](NC(C)=O)[C@]([H])([C@H](O)[C@H](O)CO)O5)[C@H]4O)[C@H](O)[C@H]3NC(C)=O)[C@H]2O)[C@H](O)[C@H]1O)[C@@H](*)O.C[C@@H]1O[C@H](OP(=O)([O-])OP(=O)([O-])OC[C@H]2O[C@@H](N3/C=N\C4=C3N=C(N)NC4=O)[C@H](O)[C@@H]2O)[C@@H](O)[C@H](O)[C@@H]1O>>*C(=O)N[C@@H](CO[C@@H]1O[C@H](CO)[C@@H](O[C@@H]2O[C@H](CO)[C@H](O)[C@H](O[C@@H]3O[C@H](CO)[C@@H](O[C@@H]4O[C@H](CO)[C@H](O)[C@H](O[C@]5(C(=O)[O-])C[C@H](O)[C@@H](NC(C)=O)[C@]([H])([C@H](O)[C@H](O)CO)O5)[C@H]4O)[C@H](O[C@@H]4O[C@@H](C)[C@@H](O)[C@@H](O)[C@@H]4O)[C@H]3NC(C)=O)[C@H]2O)[C@H](O)[C@H]1O)[C@@H](*)O.NC1=NC2=C(N=CN2[C@@H]2O[C@H](COP(=O)([O-])OP(=O)([O-])[O-])[C@@H](O)[C@H]2O)C(=O)N1.[H+]
Status: approved, chemically balanced.
General form of 1 reaction(s):
- a neolactoside IV(3)-alpha-NeuAc-nLc4Cer(d18:1(4E)) + GDP-beta-L-fucose = a neolactoside IV(3)-alpha-NeuNAc,III(3)-alpha-Fuc-nLc4Cer(d18:1(4E)) + GDP + H(+) (RHEA:77715)

Enzymes curated in Swiss-Prot (4 proteins, 4 organisms):
- Homo sapiens (Human): FUT7, Alpha-(1,3)-fucosyltransferase 7 (Q11130; physiological direction left-to-right; experimental; PMID:9299472)
- Bos taurus (Bovine): FUT7, Alpha-(1,3)-fucosyltransferase 7 (G3MZR2; physiological direction left-to-right; by similarity)
- Mus musculus (Mouse): Fut7, Alpha-(1,3)-fucosyltransferase 7 (Q11131; physiological direction left-to-right; by similarity)
- Rattus norvegicus (Rat): Fut7, Alpha-(1,3)-fucosyltransferase 7 (Q712G6; physiological direction left-to-right; by similarity)

Literature: PMID:9299472
